RPS24: pathway-derived functional interactions
Reactome functional interaction network. Organism: Homo sapiens.

RPS24 acts on [activation] BMS1, DCAF13, DDX47, DDX49, DDX52, DHX37, EMG1, FBL, IMP3, IMP4, KRR1, MPHOSPH10, NOC4L, NOL6, NOP14, NOP56, NOP58, PDCD11, PWP2, RCL1, RRP36, RRP7A, RRP9, SNU13, TBL3, UTP11, UTP14A, UTP18, UTP20, UTP25, UTP3, UTP6, WDR3, WDR36, WDR46.
RPS24 acts on [catalysis, same complex, shared input] EEF1A1, EIF2S1, EIF2S2, EIF2S3.
RPS24 acts on and is acted on by [catalysis, same complex, same reaction, shared input] RPS11, RPS13, RPS14, RPS15A, RPS16, RPS2, RPS23, RPS27, RPS28, RPS3A, RPS5, RPS6, RPS7, RPS8, RPS9.
RPS24 acts on and is acted on by [catalysis, same complex, shared input] FAU, RPL10, RPL10A, RPL11, RPL12, RPL13, RPL13A, RPL14, RPL15, RPL17, RPL18, RPL18A, RPL19, RPL21, RPL22, RPL23, RPL23A, RPL24, RPL26, RPL27, RPL27A, RPL28, RPL29, RPL3, RPL30, RPL31, RPL32, RPL34, RPL35, RPL35A, RPL36, RPL36A, RPL37, RPL37A, RPL38, RPL39, RPL4, RPL41, RPL5, RPL6, RPL7, RPL7A, RPL8, RPL9, RPLP0, RPLP1, RPLP2, RPS10, RPS12, RPS15, RPS17, RPS18, RPS19, RPS20, RPS21, RPS25, RPS26, RPS27A, RPS29, RPS3, RPS4X, RPS4Y1, RPSA, UBA52.
RPS24 is acted on by [activation, same complex, shared input] CSNK1D, CSNK1E.
RPS24 is acted on by [activation, shared input] EIF5.
RPS24 is acted on by [activation] BUD23, DNAJC3, GRSF1.
RPS24 is acted on by [catalysis, same complex, shared input] NOB1, SECISBP2.
RPS24 is acted on by [catalysis] SEC11A, SEC11C, SPCS1, SPCS2, SPCS3.
RPS24 is functionally linked, without direction, to [same complex, shared input] CASC3, DDOST, EEFSEC, EIF1AX, EIF3A, EIF3B, EIF3C, EIF3D, EIF3E, EIF3F, EIF3G, EIF3H, EIF3I, EIF3J, EIF3K, EIF3L, EIF3M, EIF4A1, EIF4A2, EIF4A3, EIF4B, EIF4E, EIF4G1, EIF4H, EIF5B, ETF1, GSPT1, GSPT2, IMPACT, MAGOH, MAGOHB, NCBP1, NCBP2, PABPC1, PPP2CA, PPP2R1A, PPP2R2A, RBM8A, RNPS1, RPN1, RPN2, SEC61B, SEC61G, SMG1, SMG5, SMG6, SMG7, SMG8, SMG9, SRP14, SRP19, SRP54, SRP68, SRP72, SRP9, SRPRA, SRPRB, SSR1, SSR2, SSR3, SSR4, TRAM1, UPF1, UPF2, UPF3A, UPF3B.
RPS24 is functionally linked, without direction, to [same complex] BYSL, EIF2AK4, GCN1, LTV1, PNO1, RIOK1, RIOK2, RPP14, RPP21, RPP25, RPP30, RPP38, RPP40, TSR1.
RPS24 is functionally linked, without direction, to [same reaction] FCF1, FTSJ3, HEATR1, NIP7, NOL11, RPS27L, UTP15, UTP4, WDR43, WDR75.
RPS24 is functionally linked, without direction, to [shared input] DCP1A, EEF2, PNRC2, RIOK3.